EC 2.1.1.367: [histone H3]-lysine9 N-methyltransferase (BRENDA)
Reaction: S-adenosyl-L-methionine + a [histone H3]-L-lysine9 = S-adenosyl-L-homocysteine + a [histone H3]-N6-methyl-L-lysine9
Class: Transferases > Transferring one-carbon groups > Methyltransferases
Synonyms: At1g73100, EHMT1, EHMT2, G9a, GLP, H3 lysine-9 specific histone-lysine N-methyltransferase, KMT1C, KMT1D, Mecom, MEL, PFM13, positive regulatory domain containing 16, PRDM16, PRDM3, SUVH3
BRENDA pathways: carnitine metabolism
KEGG pathways: Lysine degradation

Protein:
- Prdm16 (A2A935), Mecom (P14404) (Prdm16 (A2A935): isoform Prdm16; Mecom (P14404): isoform Prdm3); Mus musculus [Pinheiro 2012]
- PRDM16 (I3L9C5); Sus scrofa [Gu 2019]

Natural substrates and products:
- S-adenosyl-L-methionine + a [histone H3]-L-lysine9 -> S-adenosyl-L-homocysteine + a [histone H3]-N6-methyl-L-lysine9; Mus musculus [Pinheiro 2012]
- S-adenosyl-L-methionine + histone H3 peptide -> S-adenosyl-L-homocysteine + [histone H3 peptide]-N6-methyl-L-lysine9 (amino acids 6-11 of histone H3); Mus musculus [Pinheiro 2012]

Substrates and products:
- S-adenosyl-L-methionine + [histone H3 peptide 6-11]-L-lysine9 -> S-adenosyl-L-homocysteine + a [histone H3 peptide 6-11]-N6-methyl-L-lysine9; Mus musculus [Pinheiro 2012]

Function:
- physiological function (Prdm3 and Prdm16 are redundant histone H3K9me1-specific methyltransferases that direct cytoplasmic H3K9me1 methylation. The H3K9me1 is converted in the nucleus to H3K9me3 by the Suv39h enzymes to reinforce heterochromatin. Simultaneous depletion of Prdm3 and Prdm16 abrogates H3K9me1 methylation, prevents Suv39h-dependent H3K9me3 trimethylation, and derepresses major satellite transcription. Combined impairment of Prdm3 and Prdm16 results in disintegration of heterochromatic foci and disruption of the nuclear lamina); Mus musculus [Pinheiro 2012]
- physiological function (overexpression of the PR domain of PRDM16 represses the differentiation of porcine preadipocytes. Overexpression of the PR domain significantly increases the level of lipolysis and mitochondrial oxidative capacity during differentiation. The protein coded by the PR domain has H3K9me1 methyltransferase activity); Sus scrofa [Gu 2019]
- physiological function (simultaneous depletion of Prdm3 and Prdm16 abrogates H3K9me1 methylation, prevents Suv39h-dependent H3K9me3 trimethylation, and derepresses major satellite transcription. Combined impairment of Prdm3 and Prdm16 results in disintegration of heterochromatic foci and disruption of the nuclear lamina); Mus musculus [Pinheiro 2012]

Localisation:
- cytoplasm; Mus musculus [Pinheiro 2012]
- nucleus; Mus musculus [Pinheiro 2012]

Source tissue:
- fibroblast (embryonic fibroblast); Mus musculus [Pinheiro 2012]
- preadipocyte (primary preadipocytes); Sus scrofa [Gu 2019]

Names used:
- Mecom; Mus musculus [Pinheiro 2012]
- positive regulatory domain containing 16; Sus scrofa [Gu 2019]
- PRDM16; Mus musculus, Sus scrofa [Pinheiro 2012, Gu 2019]
- PRDM3; Mus musculus [Pinheiro 2012]

References:
[Pinheiro 2012] Pinheiro, I.; Margueron, R.; Shukeir, N.; Eisold, M.; Fritzsch, C.; Richter, F.M.; Mittler, G.; Genoud, C.; Goyama, S.; Kurokawa, M.; Son, J.; Reinberg, D.; Lachner, M.; Jenuwein, T. Prdm3 and Prdm16 are H3K9me1 methyltransferases required for mammalian heterochromatin integrity (2012), Cell, 150, 948-960 .
[Gu 2019] Gu, T.; Xu, G.; Jiang, C.; Hou, L.; Wu, Z.; Wang, C. PRDM16 represses the pig white lipogenesis through promoting lipolysis activity (2019), BioMed Res. Int., 2019, 1969413 .